# References for The Transient Receptor Potential Ca2+/Cation Channel (TRP-CC) Family (TC 1.A.4) (part 2 of 3)

Huang, W., Y. Wu, N. Luo, X. Shuai, J. Guo, C. Wang, F. Yang, L. Liu, S. Liu, and Z. Cheng. (2023). Identification of TRPM2 as a prognostic factor correlated with immune infiltration in ovarian cancer. J Ovarian Res 16: 169.
Huang, Y., B. Roth, W. Lü, and J. Du. (2019). Ligand recognition and gating mechanism through three ligand-binding sites of human TRPM2 channel. Elife 8:.
Huffer, K., M.C.S. Denley, E.V. Oskoui, and K.J. Swartz. (2024). Conservation of the cooling agent binding pocket within the TRPM subfamily. Elife 13:.
Huffer, K.E., A.A. Aleksandrova, A. Jara-Oseguera, L.R. Forrest, and K.J. Swartz. (2020). Global alignment and assessment of TRP channel transmembrane domain structures to explore functional mechanisms. Elife 9:.
Hughes, T.E., J.S. Del Rosario, A. Kapoor, A.T. Yazici, Y. Yudin, E.C. Fluck, 3rd, M. Filizola, T. Rohacs, and V.Y. Moiseenkova-Bell. (2019). Structure-based characterization of novel TRPV5 inhibitors. Elife 8:.
Iannone, L.F., R. Nassini, R. Patacchini, P. Geppetti, and F. De Logu. (2023). Neuron.al and non-neuronal TRPA1 as therapeutic targets for pain and headache relief. Temperature (Austin) 10: 50-66.
Inoue, K., D. Branigan, and Z.G. Xiong. (2010). Zinc-induced neurotoxicity mediated by transient receptor potential melastatin 7 channels. J. Biol. Chem. 285: 7430-7439.
Ives, C.M., N.J. Thomson, and U. Zachariae. (2023). A cooperative knock-on mechanism underpins Ca2+-selective cation permeation in TRPV channels. J Gen Physiol 155:.
Jang, W., M. Oh, E.H. Cho, M. Baek, and C. Kim. (2023). Drosophila pain sensitization and modulation unveiled by a novel pain model and analgesic drugs. PLoS One 18: e0281874.
Jiang, B., X.X. Li, Y. Lei, X.M. Wang, T.Q. Wang, and Z. Guo. (2025). Morphine exacerbates myocardial ischemia/reperfusion injury by overactivation of NLRP3 inflammasome via suppression of p-TRPV1 in male rats. Eur J Pharmacol 1000: 177736.
Jimenez, I., Y. Prado, F. Marchant, C. Otero, F. Eltit, C. Cabello-Verrugio, O. Cerda, and F. Simon. (2020). TRPM Channels in Human Diseases. Cells 9:.
Jin, P., D. Bulkley, Y. Guo, W. Zhang, Z. Guo, W. Huynh, S. Wu, S. Meltzer, T. Cheng, L.Y. Jan, Y.N. Jan, and Y. Cheng. (2017). Electron cryo-microscopy structure of the mechanotransduction channel NOMPC. Nature 547: 118-122.
Jirku, M., Z. Lansky, L. Bednarova, M. Sulc, L. Monincova, P. Majer, L. Vyklicky, J. Vondrasek, J. Teisinger, and K. Bousova. (2016). The characterization of a novel S100A1 binding site in the N-terminus of TRPM1. Int J Biochem. Cell Biol. [Epub: Ahead of Print]
Jo, A.O., M. Lakk, A.M. Frye, T.T. Phuong, S.N. Redmon, R. Roberts, B.A. Berkowitz, O. Yarishkin, and D. Križaj. (2016). Differential volume regulation and calcium signaling in two ciliary body cell types is subserved by TRPV4 channels. Proc. Natl. Acad. Sci. USA 113: 3885-3890.
John Haynes, W., X.L. Zhou, Z.W. Su, S.H. Loukin, Y. Saimi, and C. Kung. (2008). Indole and other aromatic compounds activate the yeast TRPY1 channel. FEBS Lett. 582: 1514-1518.
Jordt, S.-E. and D. Julius. (2002). Molecular basis for species-specific sensitivity to "hot" chili peppers. Cell 108: 421-430.
Jordt, S.E., D.M. Bautista, H.H. Chuang, D.D. McKemy, P.M. Zygmunt, E.D. Hogestatt, I.D. Meng, and D. Julius. (2004). Mustard oils and cannabinoids excite sensory nerve fibres through the TRP channel ANKTM1. Nature 427: 260-265.
Jorgensen, C. and C. Domene. (2018). Location and Character of Volatile General Anesthetics Binding Sites in the Transmembrane Domain of TRPV1. Mol Pharm 15: 3920-3930.
Kádár, K., V. Juhász, A. Földes, R. Rácz, Y. Zhang, H. Löchli, E. Kató, L. Köles, M.C. Steward, P. DenBesten, G. Varga, and &.#.1.9.3.;. Zsembery. (2021). TRPM7-Mediated Calcium Transport in HAT-7 Ameloblasts. Int J Mol Sci 22:.
Kang, L., J. Gao, W.R. Schafer, Z. Xie, and X.Z. Xu. (2010). C. elegans TRP family protein TRP-4 is a pore-forming subunit of a native mechanotransduction channel. Neuron. 67: 381-391.
Kashio, M., S. Masubuchi, and M. Tominaga. (2022). Protein kinase C-mediated phosphorylation of transient receptor potential melastatin type 2 Thr738 counteracts the effect of cytosolic Ca and elevates the temperature threshold. J. Physiol. [Epub: Ahead of Print]
Katz, B., T. Oberacker, D. Richter, H. Tzadok, M. Peters, B. Minke, and A. Huber. (2013). Drosophila TRP and TRPL are assembled as homomultimeric channels in vivo. J Cell Sci 126: 3121-3133.
Kedei, N., T. Szabo, J.D. Lile, J.J. Treanor, Z. Olah, M.J. Iadarola, and P.M. Blumberg. (2001). Analysis of the native quaternary structure of vanilloid receptor 1. J. Biol. Chem. 276: 28613-28619.
Kelemen, B., E. Lisztes, A. Vladár, M. Hanyicska, J. Almássy, A. Oláh, A.G. Szöllősi, Z. Pénzes, J. Posta, T. Voets, T. Bíró, and B.I. Tóth. (2020). Volatile anaesthetics inhibit the thermosensitive nociceptor ion channel transient receptor potential melastatin 3 (TRPM3). Biochem Pharmacol 174: 113826.
Kemp, B.J., D.L. Church, J. Hatzold, B. Conradt, and E.J. Lambie. (2009). Gem-1 encodes an SLC16 monocarboxylate transporter-related protein that functions in parallel to the gon-2 TRPM channel during gonad development in Caenorhabditis elegans. Genetics 181: 581-591.
Kim, J., Y.D. Chung, D. Park, S. Choi, D.W. Shin, H. Soh, H.W. Lee, W. Son, J. Yim, C.-S. Park, M.J. Kernan, and C. Kim. (2003). A TRPV family ion channel required for hearing in Drosophila. Nature 424: 81-82.
Kim, S.J., G.H. Park, D. Kim, J. Lee, H. Min, E. Wall, C.J. Lee, M.I. Simon, S.J. Lee, and S.K. Han. (2011). Analysis of cellular and behavioral responses to imiquimod reveals a unique itch pathway in transient receptor potential vanilloid 1 (TRPV1)-expressing neurons. Proc. Natl. Acad. Sci. USA 108: 3371-3376.
Kim, S.J., Y.S. Kim, J.P. Yuan, R.S. Petralia, P.F. Worley, and D.J. Linden. (2003). Activation of the TRPC1 cation channel by metabotropic glutamate receptor mGluR1. Nature 426: 285-291.
Kiselyov, K., X. Xu, G. Mozhayeva, T. Kuo, I. Pessah, G. Mignery, X. Zhu, L. Birnbaumer, and S. Muallem. (1998). Functional interaction between InsP3 receptors and store-operated Htrp3 channels. Nature 396: 478-482.
Knowles, H., J.W. Heizer, Y. Li, K. Chapman, C.A. Ogden, K. Andreasen, E. Shapland, G. Kucera, J. Mogan, J. Humann, L.L. Lenz, A.D. Morrison, and A.L. Perraud. (2011). Transient Receptor Potential Melastatin 2 (TRPM2) ion channel is required for innate immunity against Listeria monocytogenes. Proc. Natl. Acad. Sci. USA 108: 11578-11583.
Ko, K.D., G. Bhardwaj, Y. Hong, G.S. Chang, K. Kiselyov, D.B. van Rossum, and R.L. Patterson. (2009). Phylogenetic profiles reveal structural/functional determinants of TRPC3 signal-sensing antennae. Commun Integr Biol 2: 133-137.
Kolesova, Y.S., Y.Y. Stroylova, E.E. Maleeva, A.M. Moysenovich, D.V. Pozdyshev, V.I. Muronetz, and Y.A. Andreev. (2023). Modulation of TRPV1 and TRPA1 Channels Function by Sea Anemones'' Peptides Enhances the Viability of SH-SY5Y Cell Model of Parkinson''s Disease. Int J Mol Sci 25:.
Kon, S., A. Takaku, F. Toyama, E. Takayama-Watanabe, and A. Watanabe. (2019). Acrosome reaction-inducing substance triggers two different pathways of sperm intracellular signaling in newt fertilization. Int J Dev Biol 63: 589-595.
Krapivinsky, G., L. Krapivinsky, Y. Manasian, and D.E. Clapham. (2014). The TRPM7 Chanzyme Is Cleaved to Release a Chromatin-Modifying Kinase. Cell 157: 1061-1072.
Kremeyer, B., F. Lopera, J.J. Cox, A. Momin, F. Rugiero, S. Marsh, C.G. Woods, N.G. Jones, K.J. Paterson, F.R. Fricker, A. Villegas, N. Acosta, N.G. Pineda-Trujillo, J.D. Ramírez, J. Zea, M.W. Burley, G. Bedoya, D.L. Bennett, J.N. Wood, and A. Ruiz-Linares. (2010). A gain-of-function mutation in TRPA1 causes familial episodic pain syndrome. Neuron. 66: 671-680.
Kühn, F.J., G. Knop, and A. Lückhoff. (2007). The transmembrane segment S6 determines cation versus anion selectivity of TRPM2 and TRPM8. J. Biol. Chem. 282: 27598-27609.
Kumar, A., A.K. Mishra, V. Singh, S. Yadav, A. Saxena, S.K. Garg, and D.K. Swain. (2019). Molecular and functional insights into Transient Receptor Potential Vanilloid 1 (TRPV1) in bull spermatozoa. Theriogenology 128: 207-217.
Kurganov, E., S. Saito, C.T. Saito, and M. Tominaga. (2017). Requirement of extracellular Ca2+ binding to specific amino acids for heat-evoked activation of TRPA1. J. Physiol. [Epub: Ahead of Print]
Kvetkina, A.N., S.D. Oreshkov, P.A. Mironov, M.M. Zaigraev, A.A. Klimovich, Y.V. Deriavko, A.S. Menshov, D.S. Kulbatskii, Y.A. Logashina, Y.A. Andreev, A.O. Chugunov, M.P. Kirpichnikov, E.N. Lyukmanova, E.V. Leychenko, and Z.O. Shenkarev. (2024). Sea Anemone Kunitz Peptide HCIQ2c1: Structure, Modulation of TRPA1 Channel, and Suppression of Nociceptive Reaction In Vivo. Mar Drugs 22:.
Lai, Y.H., W. Bäumer, C. Meneses, D.M. Roback, J.B. Robertson, S.K. Mishra, B.D.X. Lascelles, and M.W. Nolan. (2021). Irradiation of the Normal Murine Tongue Causes Upregulation and Activation of Transient Receptor Potential (TRP) Ion Channels. Radiat Res. [Epub: Ahead of Print]
Lambers, T.T., A.F. Weidema, B. Nilius, J.G. Hoenderop, and R.J. Bindels. (2004). Regulation of the mouse epithelial Ca2(+) channel TRPV6 by the Ca2+-sensor calmodulin. J. Biol. Chem. 279: 28855-28861.
Lan, L., H. Brereton, and G.J. Barritt. (1998). The role of calmodulin-binding sites in the regulation of the Drosophila TRPL cation channel expressed in Xenopus laevis oocytes by ca2+, inositol 1,4,5-trisphosphate and GTP-binding proteins. Biochem. J. 330(Pt3): 1149-1158.
Lansky, S., J.M. Betancourt, J. Zhang, Y. Jiang, E.D. Kim, N. Paknejad, C.M. Nimigean, P. Yuan, and S. Scheuring. (2023). A pentameric TRPV3 channel with a dilated pore. Nature 621: 206-214.
Lansky, S., Z. Wang, O.B. Clarke, C. Chipot, and S. Scheuring. (2025). Structural dynamics and permeability of the TRPV3 pentamer. Nat Commun 16: 4520.
Latorre, R., C. Zaelzer, and S. Brauchi. (2009). Structure-functional intimacies of transient receptor potential channels. Q. Rev. Biophys. 42: 201-246.
Launay, P., A. Fleig, A.-L. Perraud, A.M. Scharenberg, R. Penner, and J.-P. Kinet. (2002). TRPM4 is a Ca2+-activated nonselective cation channel mediating cell membrane depolarization. Cell 109: 397-407.
Laursen, W.J., E.O. Anderson, L.J. Hoffstaetter, S.N. Bagriantsev, and E.O. Gracheva. (2015). Species-specific temperature sensitivity of TRPA1. Temperature (Austin) 2: 214-226.
Laursen, W.J., S.N. Bagriantsev, and E.O. Gracheva. (2014). TRPA1 channels: chemical and temperature sensitivity. Curr Top Membr 74: 89-112.
Lee, A.G. (2019). Interfacial Binding Sites for Cholesterol on TRP Ion Channels. Biophys. J. 117: 2020-2033.
Lee, B.H., J.J. De Jesús Pérez, V. Moiseenkova-Bell, and T. Rohacs. (2023). Structural basis of the activation of TRPV5 channels by long-chain acyl-Coenzyme-A. Nat Commun 14: 5883.
Lee, G., J. Choi, Y.J. Nam, M.J. Song, J.K. Kim, W.J. Kim, P. Kim, J.S. Lee, S. Kim, K.T. No, J.H. Lee, J.K. Lee, and Y. Choi. (2019). Identification and characterization of saikosaponins as antagonists of transient receptor potential A1 channel. Phytother Res. [Epub: Ahead of Print]
Lee, Y., Y. Lee, J. Lee, S. Bang, S. Hyun, J. Kang, S.T. Hong, E. Bae, B.K. Kaang, and J. Kim. (2005). Pyrexia is a new thermal transient receptor potential channel endowing tolerance to high temperatures in Drosophila melanogaster. Nat. Genet. 37: 305-310.
Leffler, A., A. Lattrell, S. Kronewald, F. Niedermirtl, and C. Nau. (2011). Activation of TRPA1 by membrane permeable local anesthetics. Mol Pain 7: 62.
Leffler, A., M.J. Fischer, D. Rehner, S. Kienel, K. Kistner, S.K. Sauer, N.R. Gavva, P.W. Reeh, and C. Nau (2008). The vanilloid receptor TRPV1 is activated and sensitized by local anesthetics in rodent sensory neurons. J Cl- in Invest 118: 763-776.
Lei, J. and M. Tominaga. (2024). Unlocking the therapeutic potential of TRPV3: Insights into thermosensation, channel modulation, and skin homeostasis involving TRPV3. Bioessays 46: e2400047.
Lei, M., P. Wang, H. Li, X. Liu, J. Shu, Q. Zhang, C. Cai, D. Li, and Y. Zhang. (2022). Case Report: Recurrent Hemiplegic Migraine Attacks Accompanied by Intractable Hypomagnesemia Due to a Gene Variant. Front Pediatr 10: 880242.
Li, L., C. Chen, C. Chiang, T. Xiao, Y. Chen, Y. Zhao, and D. Zheng. (2021). The Impact of TRPV1 on Cancer Pathogenesis and Therapy: A Systematic Review. Int J Biol Sci 17: 2034-2049.
Li, L., L. Ma, Z. Luo, X. Wei, Y. Zhao, C. Zhou, A. Mou, Z. Lu, M. You, C. He, H. Ma, Q. Zhou, L. Wang, T. Cao, Y. Gu, P. Gao, and Z. Zhu. (2022). Lack of TRPV1 aggravates obesity-associated hypertension through the disturbance of mitochondrial Ca2+ homeostasis in brown adipose tissue. Hypertens Res. [Epub: Ahead of Print]
Li, M., E. Liu, Q. Zhou, S. Li, X. Wang, Y. Liu, L. Wang, D. Sun, J. Ye, Y. Gao, X. Yang, J. Liu, Y. Yang, and J.Z. Wang. (2018). TRPC1 Null Exacerbates Memory Deficit and Apoptosis Induced by Amyloid-β. J Alzheimers Dis 63: 761-772.
Li, M., J. Du, J. Jiang, W. Ratzan, L.T. Su, L.W. Runnels, and L. Yue. (2007). Molecular Determinants of Mg2+ and Ca2+ Permeability and pH Sensitivity in TRPM6 and TRPM7. J. Biol. Chem. 282(35):25817-25830.
Li, M., J. Roeder, J. Blázquez-Prieto, S. Schulz, J. Naujox, J. Falivene, L. Erfinanda, W. Liedtke, G.M. Albaiceta, W.M. Kuebler, and L. Michalick. (2024). Calcium-activated potassium channels as amplifiers of TRPV4-mediated pulmonary edema formation in male mice. Anesthesiology. [Epub: Ahead of Print]
Li, W., Y. Ding, C. Smedley, Y. Wang, S. Chaudhari, L. Birnbaumer, and R. Ma. (2017). Increased glomerular filtration rate and impaired contractile function of mesangial cells in TRPC6 knockout mice. Sci Rep 7: 4145.
Liao, B.K., A.N. Deng, S.C. Chen, M.Y. Chou, and P.P. Hwang. (2007). Expression and water calcium dependence of calcium transporter isoforms in zebrafish gill mitochondrion-rich cells. BMC Genomics. 8: 354.
Liao, M., E. Cao, D. Julius, and Y. Cheng. (2013). Structure of the TRPV1 ion channel determined by electron cryo-microscopy. Nature 504: 107-112.
Lichtenegger, M., T. Stockner, M. Poteser, H. Schleifer, D. Platzer, C. Romanin, and K. Groschner. (2013). A novel homology model of TRPC3 reveals allosteric coupling between gate and selectivity filter. Cell Calcium 54: 175-185.
Liedtke, W., Y. Choe, M.A. Martí-Renom, A.M. Bell, C.S. Denis, A. Sali, A.J. Hudspeth, J.M. Friedman and S. Heller (2000). Vanilloid receptor-related osmotically activated channel (VR-OAC), a candidate vertebrate osmoreceptor. Cell 103: 525-535.
Lin, K., Z. Wang, E. Wang, X. Zhang, X. Liu, F. Feng, X. Yu, G. Yi, and Y. Wang. (2024). Targeting TRPV1 signaling: Galangin improves ethanol-induced gastric mucosal injury. J Ethnopharmacol 335: 118605.
Lindström, J.B., N.T. Pierce, and M.I. Latz. (2017). Role of TRP Channels in Dinoflagellate Mechanotransduction. Biol Bull 233: 151-167.
Liu X., K.T. Cheng, B.C. Bandyopadhyay, B. Pani, A. Dietrich, B.C. Paria, W.D. Swaim, D. Beech, E. Yildrim, B.B. Singh, L. Birnbaumer, I.S. Ambudkar. (2007a). Attenuation of store-operated Ca2+ current impairs salivary gland fluid secretion in TRPC1(-/-) mice. Proc Natl Acad Sci U S A. 104: 17542-17547.
Liu, B. and F. Qin. (2021). Identification of a helix-turn-helix motif for high temperature dependence of vanilloid receptor TRPV2. J. Physiol. [Epub: Ahead of Print]
Liu, C., R. Miao, F. Raza, H. Qian, and X. Tian. (2023). Research progress and challenges of TRPV1 channel modulators as a prospective therapy for diabetic neuropathic pain. Eur J Med Chem 245: 114893.
Liu, L., Y. Li, R. Wang, C. Yin, Q. Dong, H. Hing, C. Kim, and M.J. Welsh. (2007). Drosophila hygrosensation requires the TRP channels water witch and nanchung. Nature 450: 294-298.
Liu, M. and S.C. Dudley, Jr. (2023). Beyond Ion Homeostasis: Hypomagnesemia, Transient Receptor Potential Melastatin Channel 7, Mitochondrial Function, and Inflammation. Nutrients 15:.
Liu, Q., S. Li, Y. Qiu, J. Zhang, F.J. Rios, Z. Zou, and R.M. Touyz. (2023). Cardiovascular toxicity of tyrosine kinase inhibitors during cancer treatment: Potential involvement of TRPM7. Front Cardiovasc Med 10: 1002438.
Liu, S., C. Guo, Z. Dang, and X. Liang. (2016). Comparative proteomics reveal the mechanism of Tween80 enhanced phenanthrene biodegradation by Sphingomonas sp. GY2B. Ecotoxicol Environ Saf 137: 256-264. [Epub: Ahead of Print]
Liu, X., B.B. Singh, and I.S. Ambudkar. (2003). TRPC1 is required for functional store-operated Ca2+ channels. Role of acidic amino acid residues in the S5-S6 region. J. Biol. Chem. 278: 11337-11343.
Liu, X., B.C. Bandyopadhyay, B.B. Singh, K. Groschner, and I.S. Ambudkar. (2005). Molecular analysis of a store-operated and 2-acetyl-sn-glycerol-sensitive non-selective cation channel. Heteromeric assembly of TRPC1-TRPC3. J. Biol. Chem. 280: 21600-21606.
Loukin, S., Z. Su, X. Zhou, and C. Kung. (2010). Forward genetic analysis reveals multiple gating mechanisms of TRPV4. J. Biol. Chem. 285: 19884-19890.
Lu, J., K. Wu, X. Sha, J. Lin, H. Chen, and Z. Yu. (2024). TRPV1 alleviates APOE4-dependent microglial antigen presentation and T cell infiltration in Alzheimer''s disease. Transl Neurodegener 13: 52.
Luo, J. and H. Hu. (2014). Thermally activated TRPV3 channels. Curr Top Membr 74: 325-364.
Luo, Y., S. Chen, F. Wu, C. Jiang, and M. Fang. (2022). The identification of the key residues E829 and R845 involved in transient receptor potential melastatin 2 channel gating. Front Aging Neurosci 14: 1033434.
Lv, H., G. Wang, X. Wu, and D. Jiang. (2025). Molecular cloning and functional characterizations of transient receptor potential A1 (TRPA1) in Aedes albopictus. Pestic Biochem Physiol 208: 106295.
Ma, H.T., Z. Peng, T. Hiragun, S. Iwaki, A.M. Gilfillan, and M.A. Beaven. (2008). Canonical transient receptor potential 5 channel in conjunction with Orai1 and STIM1 allows Sr2+ entry, optimal influx of Ca2+, and degranulation in a rat mast cell line. J. Immunol. 180: 2233-2239.
Ma, Q., J. Wu, H. Li, X. Ma, R. Yin, L. Bai, H. Tang, and N. Liu. (2024). The role of TRPV4 in programmed cell deaths. Mol Biol Rep 51: 248.
Ma, Y., R. Sugiura, A. Koike, H. Ebina, S.O. Sio, and T. Kuno. (2011). Transient receptor potential (TRP) and Cch1-Yam8 channels play key roles in the regulation of cytoplasmic Ca2+ in fission yeast. PLoS One 6: e22421.
Mack, K. and M.J.M. Fischer. (2017). Disrupting sensitization of TRPV4. Neuroscience 352: 1-8. [Epub: Ahead of Print]
Macpherson, L.J., A.E. Dubin, M.J. Evans, F. Marr, P.G. Schultz, B.F. Cravatt, and A. Patapoutian. (2007). Noxious compounds activate TRPA1 ion channels through covalent modification of cysteines. Nature 445: 541-545.
Madej, M.G. and C.M. Ziegler. (2018). Dawning of a new era in TRP channel structural biology by cryo-electron microscopy. Pflugers Arch 470: 213-225.
Mahmuda, N.A., S. Yokoyama, T. Munesue, K. Hayashi, K. Yagi, C. Tsuji, and H. Higashida. (2020). One Single Nucleotide Polymorphism of the Channel Gene Identified as a Risk Factor in Bipolar Disorder Associates with Autism Spectrum Disorder in a Japanese Population. Diseases 8:.
Mammadova-Bach, E., M. Nagy, J.W.M. Heemskerk, B. Nieswandt, and A. Braun. (2019). Store-operated calcium entry in thrombosis and thrombo-inflammation. Cell Calcium 77: 39-48.
Mao, F., L. Guo, M. Jin, X.M. Qiao, G.Y. Ye, and J. Huang. (2018). Molecular cloning and characterization of TRPVs in two rice pests: Nilaparvata lugens (Stål) and Nephotettix cincticeps (Uhler). Pest Manag Sci. [Epub: Ahead of Print]
Maramai, S., C. Mugnaini, M. Paolino, A. Schiano Moriello, L. De Petrocellis, F. Corelli, F. Aiello, and A. Brizzi. (2025). Indole-2-Carboxamide as an Effective Scaffold for the Design of New TRPV1 Agonists. Molecules 30:.
Maruyama, Y., T. Ogura, K. Mio, S. Kiyonaka, K. Kato, Y. Mori, and C. Sato. (2007). Three-dimensional Reconstruction Using Transmission Electron Microscopy Reveals a Swollen, Bell-shaped Structure of Transient Receptor Potential Melastatin Type 2 Cation Channel. J. Biol. Chem. 282: 36961-36970.
Matta, J.A. and G.P. Ahern. (2007). Voltage is a partial activator of rat thermosensitive TRP channels. J. Physiol. 585(Pt 2):469-482.
Matta, J.A., P.M. Cornett, R.L. Miyares, K. Abe, N. Sahibzada, and G.P. Ahern. (2008). General anesthetics activate a nociceptive ion channel to enhance pain and inflammation. Proc. Natl. Acad. Sci. USA 105: 8784-8789.
McCleskey E.W. and M.S. Gold. (1999). Ion channels of nociception. Annu. Rev. Physiol. 61: 835-856.
McGoldrick, L.L., A.K. Singh, K. Saotome, M.V. Yelshanskaya, E.C. Twomey, R.A. Grassucci, and A.I. Sobolevsky. (2017). Opening of the human epithelial calcium channel TRPV6. Nature. [Epub: Ahead of Print]
Mederos y Schnitzler, M., J. Wäring, T. Gudermann, and V. Chubanov. (2008). Evolutionary determinants of divergent calcium selectivity of TRPM channels. FASEB J. 22(5): 1540-1551.
Memon, T., O. Yarishkin, C.A. Reilly, D. Krizaj, B.M. Olivera, and R.W. Teichert. (2019). trans-Anethole of Fennel oil is a selective and non-electrophilic agonist of the TRPA1 ion channel. Mol Pharmacol. [Epub: Ahead of Print]
Méndez-Reséndiz, K.A., &.#.2.1.1.;. Enciso-Pablo, R. González-Ramírez, R. Juárez-Contreras, T. Rosenbaum, and S.L. Morales-Lázaro. (2020). Steroids and TRP Channels: A Close Relationship. Int J Mol Sci 21:.
Mercado, J., A. Gordon-Shaag, W.N. Zagotta, and S.E. Gordon. (2010). Ca2+-dependent desensitization of TRPV2 channels is mediated by hydrolysis of phosphatidylinositol 4,5-bisphosphate. J. Neurosci. 30: 13338-13347.
Minke, B. and B. Cook. (2002). TRP channel proteins and signal transduction. Physiol. Rev. 82: 429-472.
Mio, K., T. Ogura, and C. Sato. (2008). Structure of six-transmembrane cation channels revealed by single-particle analysis from electron microscopic images. J Synchrotron Radiat 15: 211-214.
Mio, K., T. Ogura, S. Kiyonaka, Y. Hiroaki, Y. Tanimura, Y. Fujiyoshi, Y. Mori, and C. Sato. (2007). The TRPC3 channel has a large internal chamber surrounded by signal sensing antennas. J. Mol. Biol. 367: 373-383.
Miyauchi, M. (2024). The Ameliorating Effect of ST-6631, Novel TRPV1 Agonist, in Dysphagia Animal Model (P3-5.011). Neurology 102: 6887.
Moiseenkova-Bell, V.Y., L.A. Stanciu, I.I. Serysheva, B.J. Tobe, and T.G. Wensel. (2008). Structure of TRPV1 channel revealed by electron cryomicroscopy. Proc. Natl. Acad. Sci. USA 105: 7451-7455.
Montell, C. (2005). The TRP superfamily of cation channels. Science STKE 272: 1-24.
Montell, C. and G.M. Rubin. (1989). Molecular characterization of the Drosophila trp locus: a putative integral membrane protein required for phototransduction. Neuron 2: 1313-1323.
Montell, C., L. Birnbaumer, and V. Flockerzi. (2002). The TRP channels, a remarkably functional family. Cell 108: 595-598.
Moparthi, L., S. Kjellström, P. Kjellbom, M.R. Filipovic, P.M. Zygmunt, and U. Johanson. (2020). Electrophile-Induced Conformational Switch of the Human TRPA1 Ion Channel Detected by Mass Spectrometry. Int J Mol Sci 21:.
Moparthi, L., V. Sinica, V.K. Moparthi, M. Kreir, T. Vignane, M.R. Filipovic, V. Vlachova, and P.M. Zygmunt. (2022). The human TRPA1 intrinsic cold and heat sensitivity involves separate channel structures beyond the N-ARD domain. Nat Commun 13: 6113.
Morris, Z., D. Sinha, A. Poddar, B. Morris, and Q. Chen. (2019). Fission yeast TRP channel Pkd2p localizes to the cleavage furrow and regulates cell separation during cytokinesis. Mol. Biol. Cell 30: 1791-1804.
Motter, A.L. and G.P. Ahern. (2012). TRPA1 Is a Polyunsaturated Fatty Acid Sensor in Mammals. PLoS One 7: e38439.
Moussaieff, A., N. Rimmerman, T. Bregman, A. Straiker, C.C. Felder, S. Shoham, Y. Kashman, S.M. Huang, H. Lee, E. Shohami, K. Mackie, M.J. Caterina, J.M. Walker, E. Fride, and R. Mechoulam. (2008). Incensole acetate, an incense component, elicits psychoactivity by activating TRPV3 channels in the brain. FASEB J. 22: 3024-3034.
Mugo, A., R. Chou, F. Chin, B. Liu, Q.X. Jiang, and F. Qin. (2023). A suicidal mechanism for the exquisite temperature sensitivity of TRPV1. Proc. Natl. Acad. Sci. USA 120: e2300305120.
Mukerji, N., T.V. Damodaran, and M.P. Winn. (2007). TRPC6 and FSGS: the latest TRP channelopathy. Biochim. Biophys. Acta. 1772: 859-868.
Mulukala, S.K.N., S.S. Irukuvajjula, K. Kumar, K. Garai, P. Venkatesu, R. Vadrevu, and A.K. Pasupulati. (2020). Structural features and oligomeric nature of human podocin domain. Biochem Biophys Rep 23: 100774.
Murillo-Rodriguez, E., J.C. Pastrana-Trejo, M. Salas-Crisóstomo, and M. de-la-Cruz. (2017). The endocannabinoid system modulating levels of consciousness, emotions and likely dream contents. CNS Neurol Disord Drug Targets. [Epub: Ahead of Print]
Nadezhdin, K.D., I.A. Talyzina, A. Parthasarathy, A. Neuberger, D.X. Zhang, and A.I. Sobolevsky. (2023). Structure of human TRPV4 in complex with GTPase RhoA. Nat Commun 14: 3733.
Nadezhdin, K.D., L. Correia, C. Narangoda, D.S. Patel, A. Neuberger, T. Gudermann, M.G. Kurnikova, V. Chubanov, and A.I. Sobolevsky. (2023). Structural mechanisms of TRPM7 activation and inhibition. Nat Commun 14: 2639.
Nadler, M.J.S., M.C. Hermosura, K. Inabe, A.-L. Perraud, Q. Zhu, A.J. Stokes, T. Kurosaki, J.-P. Kinet, R. Penner, A.M. Scharenberg, and A. Fleig. (2001). LTRPC7 is a Mg·ATP-regulated divalent cation channel required for cell viability. Nature 411: 590-594.
Neuberger, A., K.D. Nadezhdin, E. Zakharian, and A.I. Sobolevsky. (2021). Structural mechanism of TRPV3 channel inhibition by the plant-derived coumarin osthole. EMBO Rep e53233. [Epub: Ahead of Print]
Neuberger, A., Y.A. Trofimov, M.V. Yelshanskaya, J. Khau, K.D. Nadezhdin, L.S. Khosrof, N.A. Krylov, R.G. Efremov, and A.I. Sobolevsky. (2023). Molecular pathway and structural mechanism of human oncochannel TRPV6 inhibition by the phytocannabinoid tetrahydrocannabivarin. Nat Commun 14: 4630.
Neuberger, A., Y.A. Trofimov, M.V. Yelshanskaya, K.D. Nadezhdin, N.A. Krylov, R.G. Efremov, and A.I. Sobolevsky. (2023). Structural mechanism of human oncochannel TRPV6 inhibition by the natural phytoestrogen genistein. Nat Commun 14: 2659.
Nilius, B., R. Vennekens, J. Prenen, J.G. Hoenderop, G. Droogmans, and R.J. Bindels. (2001). The single pore residue Asp542 determines Ca2+ permeation and Mg2+ block of the epithelial Ca2+ channel. J. Biol. Chem. 276: 1020-1025.
Nishiyama, K., Y. Kato, A. Nishimura, X. Mi, R. Nagata, Y. Mori, Y.T. Azuma, and M. Nishida. (2024). Pharmacological Activation of TRPC6 Channel Prevents Colitis Progression. Int J Mol Sci 25:.
Nonaka, K., X. Han, H. Kato, H. Sato, H. Yamaza, Y. Hirofuji, and K. Masuda. (2019). Novel gain-of-function mutation of associated with accelerated chondrogenic differentiation of dental pulp stem cells derived from a patient with metatropic dysplasia. Biochem Biophys Rep 19: 100648.
Noroozbabaee, L., P.J. Blanco, S. Safaei, and D.P. Nickerson. (2022). A modular and reusable model of epithelial transport in the proximal convoluted tubule. PLoS One 17: e0275837.
Numata, T. and Y. Okada. (2008). Proton Conductivity through the Human TRPM7 Channel and Its Molecular Determinants. J. Biol. Chem. 283: 15097-15103.
Ogawa, Y., L. Zhou, S. Kaneko, and Y. Kusakabe. (2022). Agonistic/antagonistic properties of lactones in food flavors on the sensory ion channels TRPV1 and TRPA1. Chem Senses 47:.
Ohara, K., T. Fukuda, H. Okada, S. Kitao, Y. Ishida, K. Kato, C. Takahashi, M. Katayama, K. Uchida, and M. Tominaga. (2015). Identification of Significant Amino Acids in Multiple Transmembrane Domains of Human Transient Receptor Potential Ankyrin 1 (TRPA1) for Activation by Eudesmol, an Oxygenized Sesquiterpene in Hop Essential Oil. J. Biol. Chem. 290: 3161-3171.
Ojha, N.K., F. Zufall, and T. Leinders-Zufall. (2023). Optical Activation of Photoswitchable TRPC Ligands in the Mammalian Olfactory System Using Laser Scanning Confocal Microscopy. Methods Mol Biol 2710: 31-47.
Okumura, R., K. Shima, T. Muramatsu, K. Nakagawa, M. Shimono, T. Suzuki, H. Magloire, and Y. Shibukawa. (2005). The odontoblast as a sensory receptor cell? The expression of TRPV1 (VR-1) channels. Arch Histol Cytol 68: 251-257.
Olah, Z., L. Karai, and M.J. Iadarola. (2001). Anandamide activates vanilloid receptor 1 (VR1) at acidic pH in dorsal root ganglia neurons and cells ectopically expressing VR1. J. Biol. Chem. 276: 31163-31170.
Pabon, J., M.K. Law, and A. August. (2017). Drebrin Regulation of Calcium Signaling in Immune Cells. Adv Exp Med Biol 1006: 281-290.
Pallotti, S., M. Picciolini, G. Deiana, D. Pediconi, M. Antonini, V. Napolioni, and C. Renieri. (2024). Whole genome sequencing analysis of alpaca suggests TRPV3 as a candidate gene for the suri phenotype. BMC Genomics 25: 185.
Park, J.Y., E.M. Hwang, O. Yarishkin, J.H. Seo, E. Kim, J. Yoo, G.S. Yi, D.G. Kim, N. Park, C.M. Ha, J.H. La, D. Kang, J. Han, U. Oh, and S.G. Hong. (2008). TRPM4b channel suppresses store-operated Ca2+ entry by a novel protein-protein interaction with the TRPC3 channel. Biochem. Biophys. Res. Commun. 368: 677-683.
Parrasia, S., A. Mattarei, A. Furlan, M. Zoratti, and L. Biasutto. (2019). Small-Molecule Modulators of Mitochondrial Channels as Chemotherapeutic Agents. Cell Physiol Biochem 53: 11-43.
Peier, A.M., A. Moqrich, A.C. Hergarden, A.J. Reeve, D.A. Andersson, G.M. Story, T.J. Earley, I Dragoni, P. McIntyre, S. Bevan, and A. Patapoutian. (2002). A TRP channel that senses cold stimuli and menthol. Cell 108: 705-715.
Peng, C., Z. Yang, Z. Liu, S. Wang, H. Yu, C. Cui, Y. Hu, Q. Xing, J. Hu, X. Huang, and Z. Bao. (2021). A Systematical Survey on the TRP Channels Provides New Insight into Its Functional Diversity in Zhikong Scallop (). Int J Mol Sci 22:.
Peng, J.B., X.Z. Chen, U.V. Berger, P.M. Vassilev, H. Tsukaguchi, E.M. Brown, and M.A. Hediger. (1999). Molecular cloning and characterization of a channel-like transporter mediating intestinal calcium absorption. J. Biol. Chem. 274: 22739-22746.
Pereira, G.C., E. Piton, J. Bornholdt, B.M. Dos Santos, A.S. de Almeida, D.P. Dalenogare, M.F.P. Fialho, G. Becker, E. da Silva Brum, T.B. Sampaio, S.M. Oliveira, M.S. Oliveira, G. Trevisan, and G.V. Bochi. (2023). TRPA1 participation in behavioral impairment induced by chronic corticosterone administration. Psychopharmacology (Berl) 240: 157-169.
Perraud, A.-L., A. Fleig, C.A. Dunn, L.A. Bagley, P. Launay, C. Schmitz, A.J. Stokes, Q. Zhu, M.J. Bessman, R. Penner, J.-P. Kinet, and A.M. Scharenberg. (2001). ADP-ribose gating of the calcium-permeable LTRPC2 channel revealed by Nudix motif homology. Nature 411: 594-599.
Pertusa, M., B. Rivera, A. González, G. Ugarte, and R. Madrid. (2018). Critical role of the pore domain in the cold response of TRPM8 channels identified by ortholog functional comparison. J. Biol. Chem. 293: 12454-12471.
Pertusa, M., J. Solorza, and R. Madrid. (2023). Molecular determinants of TRPM8 function: key clues for a cool modulation. Front Pharmacol 14: 1213337.
Peters, F., J. Kopp, J. Fischer, and I. Tantcheva-Poór. (2020). Mutation in TRPV3 causes painful focal plantar keratoderma. J Eur Acad Dermatol Venereol. [Epub: Ahead of Print]
Petrova, R.S., N. Nair, N. Bavana, Y. Chen, K.L. Schey, and P.J. Donaldson. (2023). Modulation of Membrane Trafficking of AQP5 in the Lens in Response to Changes in Zonular Tension Is Mediated by the Mechanosensitive Channel TRPV1. Int J Mol Sci 24:.
Phelps, C.B., R.J. Huang, P.V. Lishko, R.R. Wang, and R. Gaudet (2008). Structural analyses of the ankyrin repeat domain of TRPV6 and related TRPV ion channels. Biochemistry 47: 2476-2484.
Prawitt, D., M.K. Monteilh-Zoller, L. Brixel, C. Spangenberg, B. Zabel, A. Fleig, and R. Penner. (2003). TRPM5 is a transient Ca2+-activated cation channel responding to rapid changes in [Ca2+]i. Proc. Natl. Acad. Sci. USA 100: 15166-15171.
Prawitt, D., T. Enklaar, G. Klemm, B. Gärtner, C. Spangenberg, A. Winterpacht, M. Higgins, J. Pelletier, and B. Zabel. (2000). Identification and characterization of MTR1, a novel gene with homology to melastatin (MLSN1) and the trp gene family located in the BWS-WT2 critical region on chromosome 11p15.5 and showing allele-specific expression. Hum Mol Genet 9: 203-216.